FBXL4 (Homo sapiens): relations recorded in Comparative Toxicogenomics Database
This database curates links between chemicals and genes. Its gene-to-gene pairs are inferred by rule, often only because both genes are linked to the same chemical, so the cited papers may not show a direct effect.

FBXL4 has its expression controlled by PPARA [PMID 19710929]; TP53 [PMID 19946333].
FBXL4 has its state changed by CXCL8 [PMID 25435355, 28238931]; HSPA1A [PMID 25435355, 31730894].
FBXL4 is affected by (-)-demecolcine [PMID 23649840]; (-)-epigallocatechin 3-gallate [PMID 22079256]; Aflatoxin B2 alpha [PMID 30157460]; Arsenic Trioxide [PMID 20458559]; N(alpha)-methyl-L-tryptophan [PMID 31054353]; Vincristine [PMID 23649840]; acrolein [PMID 32699268]; aflatoxin B1 [PMID 30157460]; all-trans-retinoic acid [PMID 33167477]; alpha-pinene [PMID 32699268]; aristolochic acid A [PMID 33212167]; benzo[a]pyrene [PMID 25435355, 27901495]; copper(II) oxide [PMID 22077320]; copper(II) sulfate [PMID 19549813]; dicrotophos [PMID 28302478]; ethyl methanesulfonate [PMID 23649840]; formaldehyde [PMID 23649840]; hydrogen peroxide [PMID 20044591]; lead(0) [PMID 37386098]; methyl methanesulfonate [PMID 23649840]; ozone [PMID 32699268]; perfluorohexanesulfonic acid [PMID 25812627]; perfluorooctane-1-sulfonic acid [PMID 25812627]; perfluorooctanoic acid [PMID 25812627]; pirinixic acid [PMID 19710929].
FBXL4 is affected by potassium chromate [PMID 22079256]; silicon dioxide [PMID 23806026]; sodium arsenite [PMID 28595984, 34032870]; sunitinib [PMID 31533062]; torcetrapib [PMID 23228038]; trichostatin A [PMID 24935251]; valproic acid [PMID 24935251]; volatile organic compound [PMID 32699268].